# IclR regulon

Organism: Citrobacter koseri ATCC BAA-895
Source: RegPrecise 3
Regulator type: Transcription factor
Regulation mode: repressor
Size: 3 genes in 1 operons
Method: comparative genomics reconstruction; positions are relative to the first gene's start codon

Regulated operons:
Operon aceB-aceA-aceK
  Site: AAAATGGAAATTGTTTTTGATTTT at -125 (score 8.3)
  aceB (CKO_03906): malate synthase A
  aceA (CKO_03905): isocitrate lyase
  aceK (CKO_03904): bifunctional isocitrate dehydrogenase kinase/phosphatase protein

Biological process: Glyoxylate bypass
Effector: Pyruvate; Glyoxylate
Regulator family: IclR
Regulator locus tag: CKO_03903
Regulog: IclR - Enterobacteriales
